PCOLCE-AS1 (Homo sapiens): relations recorded in Comparative Toxicogenomics Database

PCOLCE-AS1 is affected by N-Nitrosopyrrolidine [PMID 32234424]; aflatoxin B1 [PMID 30157460]; cadmium atom [PMID 35301059]; mono(2-ethylhexyl) phthalate [PMID 36695872]; sodium arsenite [PMID 29301061, 34032870]; triclosan [PMID 30510588].